Urea degradation in Burkholderia orbicola (strain MC0-3)

Class: Nitrogen metabolism

Sub-pathway: CO(2) and NH(3) from urea (urease route)
Step 1 of 1: Urease subunit gamma, gene ureA (Bcenmc03_0872), UniProt B1JX31, EC 3.5.1.5
  urea + 2 H2O + H(+) = hydrogencarbonate + 2 NH4(+) [RHEA:20557]
  Location: Cytoplasm
  Evidence for the pathway: by sequence model
Step 1 of 1: Urease subunit beta, gene ureB (Bcenmc03_0871), UniProt B1JX30, EC 3.5.1.5
  urea + 2 H2O + H(+) = hydrogencarbonate + 2 NH4(+) [RHEA:20557]
  Location: Cytoplasm
  Evidence for the pathway: by sequence model
Step 1 of 1: Urease subunit alpha, gene ureC (Bcenmc03_0870), UniProt B1JX29, EC 3.5.1.5
  urea + 2 H2O + H(+) = hydrogencarbonate + 2 NH4(+) [RHEA:20557]
  Cofactors: Ni cation
  Location: Cytoplasm
  Evidence for the pathway: by sequence model
